Gm773 (MGI:MGI:2685619)
Organism: Mus musculus
Type: Gene Ontology causal activity model

Annotated activities:
- Gm773 acts causally upstream of or within penetration of zona pellucida [mutant phenotype: PMID 34326397]
- Gm773 acts causally upstream of or within acrosome reaction [mutant phenotype: PMID 34326397]
- Gm773 has no recorded molecular function [no data found: GO_REF:0000015]